Organism: Bacillus subtilis 168
Source: SubtiWiki

Genes in order:
1. gatC (BSU_06670): glutamyl-tRNA(Gln) amidotransferase (subunit C)
2. gatA (BSU_06680): glutamyl-tRNA(Gln) amidotransferase subunit A
3. gatB (BSU_06690): glutamyl-tRNA(Gln) amidotransferase (subunit B)

Operon: gatC to gatB operon
